Regulon: PhnF regulon
Organism: Rhodobacterales bacterium HTCC2654
Source: RegPrecise 3
Regulator type: Transcription factor
Regulation mode: repressor
Size: 9 genes in 2 operons
Method: comparative genomics reconstruction; positions are relative to the first gene's start codon
Biological process: Phosphonate utilization
Regulator family: GntR/Others
Regulator locus tag: RB2654_09759
Regulog: PhnF - Rhodobacterales

Regulated operons:
- phnG-phnH-phnI-Pden_0043-phnJ-phnK-phnL-phnN. Site: TTGTATAGTAGCGTAGACAA at -37 (score 5.1). Genes: phnG (RB2654_09754): Methylphosphonate degradation complex, carbon-phosphorus lyase subunit PhnG; phnH (RB2654_09749): Methylphosphonate degradation complex, carbon-phosphorus lyase subunit PhnH; phnI (RB2654_09744): Methylphosphonate degradation complex, carbon-phosphorus lyase subunit PhnI; Pden_0043 (RB2654_09739): Hydrolase, haloacid dehalogenase-like family; phnJ (RB2654_09734): Methylphosphonate degradation complex, carbon-phosphorus lyase subunit PhnJ; phnK (RB2654_09729): Methylphosphonate degradation complex, carbon-phosphorus lyase subunit PhnK; phnL (RB2654_09724): Methylphosphonate degradation complex, carbon-phosphorus lyase subunit PhnL; phnN (RB2654_09719): Ribose 1,5-bisphosphokinase activity (phosphoribosyl diphosphate forming).
- phnF. Site: TTGTCTACGCTACTATACAA at -75 (score 5). Genes: phnF (RB2654_09759): Transcriptional regulator for phosphonate utilization, GntR family.
